Pathway figure: HSPA1A inhibits pyroptosis and neuroinflammation after spinal cord injury via DUSP1 inhibition of the MAPK signaling pathway
Paper: HSPA1A inhibits pyroptosis and neuroinflammation after spinal cord injury via DUSP1 inhibition of the MAPK signaling pathway. Xuegang He, et al. Mol Med. 2025;31(NA). PMC11809008, F9
Automatic matches of the figure's words to Homo sapiens gene names (unchecked): HSPA1A, DUSP1, NLRP3, GSDMD

Caption: Schematic diagram of HSPA1A inhibiting pyroptosis and neuroinflammation via DUSP1 inhibition of the MAPK signaling pathway
